2-selenium-bridged beta-cyclodextrin
Mus musculus, Comparative Toxicogenomics Database, MeSH C500959

2-selenium-bridged beta-cyclodextrin affects the expression of protein:
- Bcl2, Trp53 (PMID 15843033)
